Drug: Drospirenone and estetrol
KEGG drug D12047
Also called: Nextstellis (TN); Drovelis (TN); Lydisilka (TN); Alyssa (TN)

Properties:
- Component: Drospirenone, Estetrol

Efficacy:
- Contraceptive

Metabolism:
- Enzyme: UGT2B7

Class:
- Metabolizing enzyme substrate
- DG02924  UGT substrate
- DG03190  UGT2B7 substrate

Classification:
- Anatomical Therapeutic Chemical (ATC) classification > G GENITO URINARY SYSTEM AND SEX HORMONES > G03 SEX HORMONES AND MODULATORS OF THE GENITAL SYSTEM > G03A HORMONAL CONTRACEPTIVES FOR SYSTEMIC USE > G03AA Progestogens and estrogens, fixed combinations > G03AA18 Drospirenone and estetrol
- USP drug classification > Contraceptives > Oral Contraceptives Combinations > Drospirenone/ Estetrol
- Therapeutic category of drugs in Japan > 2  Agents affecting individual organs > 24  Hormones > 248  Mixed hormone preparations > 2482  Estrogens and progestins
- Drug groups > Metabolizing enzyme substrate > DG02924  UGT substrate > DG03190  UGT2B7 substrate
- New drug approvals in the USA [br08319.html] > New molecular entities and new therapeutic biological products
- New drug approvals in Europe [br08329.html] > European public assessment reports (EPAR) authorised medicine
- New drug approvals in Japan [br08318.html] > Drugs with new active ingredients
- Drug metabolizing enzymes and transporters [br08309.html] > Drug metabolizing enzymes

Comment:
- Estetrol is metabolized by UGT2B7.
- Therapeutic category: 2482
- ATC code: G03AA18
- Product: D12047<JP/US>

Cross-references:
- PubChem: 497620460
